Candidate Homo sapiens genes, from OCR of the figure and alias matching: CHAT, TRA, CXCR3, SRC
Candidate Mus musculus genes, from OCR of the figure and alias matching: Chat, Em, Cxcr3, Src

Caption: (A) Protein–protein interaction networks of differentially expressed proteins. Significantly changed proteins correlated with G protein-coupled receptor activity, inflammation and immune responses, proliferation and apoptosis, and protein ubiquitination. (B) DHA signaling pathway in treatment of AIT.
Paper: Dihydroartemisinin attenuates autoimmune thyroiditis by inhibiting the CXCR3/PI3K/AKT/NF-κB signaling pathway. Huijuan Liu, et al. Oncotarget. 2017 Dec 29;8(70):115028-115040. PMC5777751, F6
Pathway figure: Protein–protein interaction networks of differentially expressed proteins
